Ortholog: cell cycle checkpoint protein
KEGG ortholog K06662
Symbol: HRAD17, RAD24

Pathways
Homologous recombination (map03440)
Cell cycle - yeast (map04111)
Meiosis - yeast (map04113)

Functional classification
KEGG Orthology (KO) > Brite Hierarchies > Protein families: genetic information processing > DNA repair and recombination proteins
DNA repair and recombination proteins > Eukaryotic type > Check point factors > HRAD17(Rad24)-RFC complex

Genes in model organisms
Homo sapiens (human): RAD17
Mus musculus (house mouse): Rad17
Drosophila melanogaster (fruit fly): Rad17
Caenorhabditis elegans (nematode): hpr-17
Saccharomyces cerevisiae (budding yeast): RAD24
Arabidopsis thaliana (thale cress): ATRAD17
Rattus norvegicus (rat): Rad17
Danio rerio (zebrafish): rad17
Schizosaccharomyces pombe (fission yeast): rad17
Oryza sativa japonica (Japanese rice): 4332216

References
Garg R et al. Chromatin association of rad17 is required for an ataxia telangiectasia and rad-related kinase-mediated S-phase checkpoint in response to low-dose ultraviolet radiation. Mol Cancer Res 2:362-9 (2004)
Cotta-Ramusino C et al. A DNA damage response screen identifies RHINO, a 9-1-1 and TopBP1 interacting protein required for ATR signaling. Science 332:1313-7 (2011) doi:10.1126/science.1203430
